Reaction: ATP + L-Homoserine n-propyl ester <-> ADP + O-Phospho-L-homoserine n-propyl ester (SABIO-RK)

Escherichia coli: homoserine kinase (EC 2.7.1.39), thrB (P00547). Source: Substrate specificity and identification of functional groups of homoserine kinase from Escherichia coli (PMID 8973190).
  - ATP + L-Homoserine n-propyl ester => O-Phospho-L-homoserine n-propyl ester + ADP; rate law Michaelis-Menten; recombinant; 30 °C; kcat 14 ± 0.4 s^-1, Km(L-Homoserine n-propyl ester) 0.0035 ± 0.0004 M, concentration(ATP) 0.002 M, kcat/Km(L-Homoserine n-propyl ester) 4000 ± 1200 M^-1 s^-1
  - ATP + L-Homoserine n-propyl ester => ADP + O-Phospho-L-homoserine n-propyl ester
  - L-Homoserine n-propyl ester + ATP => ADP + O-Phospho-L-homoserine n-propyl ester